MNXR171107: reaction in the MetaNetX namespace

Reaction: H(+) (MNXM1) + undecanal (MNXM29216) + NADPH (MNXM738702) = undecan-1-ol (MNXM33019) + NADP(+) (MNXM5)
Mass and charge balanced.
Compounds:
- H(+) (MNXM1; mnx:PROTON), H, charge 1, SMILES [H+]
- undecanal (MNXM29216; chebi:46202), C11H22O, charge 0, SMILES CCCCCCCCCCC=O
- NADPH (MNXM738702; chebi:57783), C21H26N7O17P3, charge -4, SMILES NC(=O)C1=CN([C@@H]2O[C@H](COP(=O)([O-])OP(=O)([O-])OC[C@H]3O[C@@H](N4C=NC5=C4N=CN=C5N)[C@H](OP(=O)([O-])[O-])[C@@H]3O)[C@@H](O)[C@H]2O)C=CC1
- undecan-1-ol (MNXM33019; chebi:87499), C11H24O, charge 0, SMILES CCCCCCCCCCCO
- NADP(+) (MNXM5; chebi:58349), C21H25N7O17P3, charge -3, SMILES NC(=O)C1=CC=C[N+]([C@@H]2O[C@H](COP(=O)([O-])OP(=O)([O-])OC[C@H]3O[C@@H](N4C=NC5=C4N=CN=C5N)[C@H](OP(=O)([O-])[O-])[C@@H]3O)[C@@H](O)[C@H]2O)=C1

The same reaction in each source database:
- Rhea 58408: undecan-1-ol + NADP(+) = undecanal + NADPH + H(+)
